# HutC regulon

Organism: Brucella melitensis 16M
Source: RegPrecise 3
Regulator type: Transcription factor
Regulation mode: repressor
Size: 7 genes in 2 operons
Method: comparative genomics reconstruction; positions are relative to the first gene's start codon

Regulated operons:
Operon hutF-hutC
  Site: ATAATGTATATACATATT at -101 (score 5.4)
  hutF (BMEII0369): Formiminoglutamic iminohydrolase (EC 3.5.3.13)
  hutC (BMEII0370): Histidine utilization repressor, GntR family
Operon hutI-hutH-hutG-hutU-hutD
  Site: AATATGTATATACATTAT at -47 (score 5.4)
  hutI (BMEII0368): Imidazolonepropionase (EC 3.5.2.7)
  hutH (BMEII0367): Histidine ammonia-lyase (EC 4.3.1.3)
  hutG (BMEII0366): N-formylglutamate deformylase (EC 3.5.1.68)
  hutU (BMEII0365): Urocanate hydratase (EC 4.2.1.49)
  hutD (BMEII0364): Conserved hypothetical protein related to histidine degradation

Biological process: Histidine utilization
Effector: cis-Urocanic acid
Regulator family: GntR/Others
Regulator locus tag: BMEII0370
Regulog: HutC - Rhizobiales
